iAM_Pk459: Transport of unknown mechanism
Organism: Plasmodium knowlesi strain H
1 reaction.
The model file names no subsystems; reactions are grouped by the subsystem or pathway that their identifiers have in BiGG, VMH, KEGG or MetaCyc, so a group may be only a fragment of its pathway.

1. Thiamine transprot (passive - red blood cell) (THMtrbc)
   Thiamin [extracellular space] ⇌ Thiamin [cytosol]